Regulon: SmtB regulon
Species: Synechococcus elongatus PCC 7942
Database: RegPrecise 3
Biological process: Zinc resistance
Effector: Zinc ion, (Zn2+)
Regulator family: ArsR
Regulator locus tag: Synpcc7942_1291
Regulog: SmtB - Cyanobacteria
Regulator type: Transcription factor
Regulation mode: repressor
Size: 2 genes in 2 operons
Method: comparative genomics reconstruction; positions are relative to the first gene's start codon

Regulated operons:
- smtA. Sites: CATACCTGAATCAAGATTCAGATGTT at -74 (score 6.3); AACACATGAACAGTTATTCAGATATT at -42 (score 7.1). Genes: smtA (Synpcc7942_1290): Metallothionein.
- smtB. Sites: AATATCTGAATAACTGTTCATGTGTT at -84 (score 7.1); AACATCTGAATCTTGATTCAGGTATG at -52 (score 6.3). Genes: smtB (Synpcc7942_1291): Zinc stress transcriptional regulator, ArsR family.
